Kinetic measurements of one enzymatic reaction
Penicillium janthinellum: penicillopepsin (EC 3.4.23.20).
  forward direction; rate law Michaelis-Menten; recombinant; pH 5, 24.95 °C; Km(N-Acetyl-Ala-Ala-Lys-p-nitrophenylalanyl-Ala-amide) 0.00035 M, concentration(unknown compound) 0.0005 to 0.3 mg/ml, kcat 15 s^-1
Penicillium janthinellum: penicillopepsin (EC 3.4.23.20), pepA (P78735). Source: Penicillopepsin-JT2, a recombinant enzyme from Penicillium janthinellum and the contribution of a hydrogen bond in subsite S3 to k(cat) (PMID 10850809).
  forward direction
  values for wildtype, pH 5.0, 24.95 °C: Km(N-Acetyl-Ala-Ala-Lys-p-nitrophenylalanyl-Ala-amide) 0.00035 M, kcat(N-Acetyl-Ala-Ala-Lys-p-nitrophenylalanyl-Ala-amide) 15 s^-1
  values for mutant T219S, pH 5.0, 24.95 °C: Km(N-Acetyl-Ala-Ala-Lys-p-nitrophenylalanyl-Ala-amide) 0.00048 M, kcat(N-Acetyl-Ala-Ala-Lys-p-nitrophenylalanyl-Ala-amide) 3.8 s^-1
  values for mutant T219V, pH 5.0, 24.95 °C: Km(N-Acetyl-Ala-Ala-Lys-p-nitrophenylalanyl-Ala-amide) 0.00071 M, kcat(N-Acetyl-Ala-Ala-Lys-p-nitrophenylalanyl-Ala-amide) 0.12 s^-1
  values for mutant T219G, pH 5.0, 24.95 °C: Km(N-Acetyl-Ala-Ala-Lys-p-nitrophenylalanyl-Ala-amide) 0.00045 M, kcat(N-Acetyl-Ala-Ala-Lys-p-nitrophenylalanyl-Ala-amide) 0.35 s^-1
  values for mutant T219A, pH 5.0, 24.95 °C: Km(N-Acetyl-Ala-Ala-Lys-p-nitrophenylalanyl-Ala-amide) 0.00071 M, kcat(N-Acetyl-Ala-Ala-Lys-p-nitrophenylalanyl-Ala-amide) 0.09 s^-1

Reaction: H2O + N-Acetyl-Ala-Ala-Lys-p-nitrophenylalanyl-Ala-amide <-> N-Acetyl-Ala-Ala-Lys + p-Nitrophenylalanyl-Ala-amide (SABIO-RK)